Caption: (a) The biosynthetic pathway of P1 trisaccharide with the regeneration of UDP-Gal. (b) Recombinant plasmid harboring four of the involved genes.
Paper: P1 Trisaccharide (Galα1,4Galβ1,4GlcNAc) Synthesis by Enzyme Glycosylation Reactions Using Recombinant Escherichia coli. Ziye Liu, et al. Appl Environ Microbiol. 2003 Apr;69(4):2110-2115. PMC154772, F1
Pathway figure: The biosynthetic pathway of P1 trisaccharide with the regeneration of UDP-Gal
